Mesenchymal stem cells-derived small extracellular vesicles alleviate diabetic retinopathy by delivering NEDD4
Mesenchymal stem cells-derived small extracellular vesicles alleviate diabetic retinopathy by delivering NEDD4. Fengtian Sun, et al. Stem Cell Res Ther. 2022;13:293. PMC9284871, F7

Proposed model for the therapeutic roles of MSC-sEV in DR. MSC-sEV-delivered NEDD4 mediates the ubiquitination and degradation of PTEN, thus promoting the activation of AKT signaling pathway and upregulating NRF2 expression to alleviate the oxidative damage and apoptosis of RPE cells

Text mining of the figure suggests these Homo sapiens genes: MSC, NEDD4, PTEN, RPE
